# 2-octaprenylphenol hydroxylase (ubiI, b2906, UniProt P25535)

Organism: Escherichia coli K-12 MG1655
EC: 1.14.13.240
General function: ubiquinone biosynthetic process
Specific function: FAD-dependent monooxygenase required for the aerobic hydroxylation of 2-octaprenylphenol to 2-octaprenyl-6-hydroxy-phenol, the first hydroxylation step in coenzyme Q (ubiquinone) biosynthesis.

## Reactions
2-Octaprenylphenol + Hydrogen ion + NADPH + Oxygen => NADP + Water + 2-Octaprenyl-6-hydroxyphenol

## Pathways
Secondary Metabolites: Ubiquinol biosynthesis (PW000981); Ubiquinone and other terpenoid-quinone biosynthesis (ec00130)

## Metabolites
2-Octaprenyl-6-hydroxyphenol; 2-Octaprenylphenol; 2-Polyprenylphenol; Hydrogen ion; NADP; NADPH; Oxygen; Water

## Gene Ontology
Function: 2-octaprenylphenol hydroxylase activity; flavin adenine dinucleotide binding; monooxygenase activity; oxidoreductase activity, acting on paired donors, with incorporation or reduction of molecular oxygen, NAD(P)H as one donor, and incorporation of one atom of oxygen; secondary metabolite biosynthetic process; ubiquinone biosynthetic process